Pathway: glycogen biosynthesis
Organism: Prochlorococcus marinus (strain NATL2A)

Class: Glycan biosynthesis

Member: Glycogen synthase, gene glgA (PMN2A_0045), UniProt Q46LU1, EC 2.4.1.21
  [(1->4)-alpha-D-glucosyl](n) + ADP-alpha-D-glucose = [(1->4)-alpha-D-glucosyl](n+1) + ADP + H(+) [RHEA:18189]
  Evidence for the pathway: by sequence model
Member: 1,4-alpha-glucan branching enzyme GlgB, gene glgB (PMN2A_0020), UniProt Q46LW6, EC 2.4.1.18
  Transfers a segment of a (1->4)-alpha-D-glucan chain to a primary hydroxy group in a similar glucan chain.
  Function: Catalyzes the formation of the alpha-1,6-glucosidic linkages in glycogen by scission of a 1,4-alpha-linked oligosaccharide from growing alpha-1,4-glucan chains and the subsequent attachment of the oligosaccharide to the alpha-1,6 position.
  Evidence for the pathway: by sequence model
